# HELT
Organism: Homo sapiens
Identifier: A0A087WSW0

Regulation collected from pathway and interaction resources:
Binding partners, no direction known: TLE5 [HuRI, IntAct; PMID 32296183]

Intercellular roles and location: intracellular